polyketide sugar unit biosynthesis|streptomycin biosynthesis in Clostridium acetobutylicum ATCC 824
Subsystem of OptFlux repository model iCAC490, a genome-scale metabolic model of Clostridium acetobutylicum ATCC 824. It holds 4 reactions and 4 genes.

- 0.49 H+ + D-Glucose 1-phosphate + dTTP <-> Diphosphate + dTDP-glucose in the cytoplasm. dTTP:alpha-D-glucose-1-phosphate thymidylyltransferase (EC 2.7.7.24), encoded by CAC2333.
- dTDP-glucose -> H2O + 4,6-Dideoxy-4-oxo-dTDP-D-glucose in the cytoplasm. dTDPglucose 4,6-hydro-lyase (EC 4.2.1.46), encoded by CAC2332.
- 4,6-Dideoxy-4-oxo-dTDP-D-glucose <-> dTDP-4-dehydro-6-deoxy-L-mannose in the cytoplasm. dTDP-4-dehydro-6-deoxy-D-glucose 3,5-epimerase (EC 5.1.3.13), encoded by CAC2331.
- NADP+ + dTDP-6-deoxy-L-mannose <-> NADPH + H+ + dTDP-4-dehydro-6-deoxy-L-mannose in the cytoplasm. dTDP-6-deoxy-L-mannose:NADP+ 4-oxidoreductase (EC 1.1.1.133), encoded by Unassigned.

Genes: CAC2333, Unassigned, CAC2332, CAC2331